Regulon: HigA regulon
Organism: Escherichia coli K-12 MG1655
Source: RegulonDB 14.5
Regulator type: transcription factor
Targets: 2 genes (0 activated, 2 repressed, 0 both)
Sequences: binding site in capitals, flanks in lower case
HigA is the antitoxin of the translation-dependent mRNA interferase toxin HigB . Ectopic expression of higB causes inhibition of cell growth which is alleviated by co-expression of higA . The promoter upstream of higB appears to be autorepressed by HigA; Lon protease is required for activation of transcription. Transcription is induced by chloramphenicol treatment as well as amino acid starvation induced by serine hydroxamate . Two HigA monomers dimerize at their N-terminal domain, and α1 is essential for this dimerization which generates the arrangement of the HigB-(HigA)2-HigB complex. The HigA C-terminal domain with a helix-turn-helix (HTH) fold is essential for DNA binding and for expression of the higBA operon HigA has the highest affinity at the -27 site overlapping with the promoter -35 region Review: []
Encoded by: higA
Also called: YgjM; HigA; HigA antitoxin of the HigB-HigA toxin-antitoxin system
Active forms: antitoxin/DNA-binding transcriptional repressor HigA

Regulated transcription units and genes:
- higBA (promoter higBp, sigma70): higB, ribosome-dependent mRNA interferase toxin HigB; higA, antitoxin/DNA-binding transcriptional repressor HigA
    repressor, site cagataaattCATCCGTTGCCAATCTGGCAACGGATGttatcatatt at -27.0 from the transcription start; strong evidence (inferred by a human based on computational evidence; binding of purified proteins). PMID 27601326, 33000860, 40693672
